Pathway: protein lipoylation via endogenous pathway
Organism: Sorangium cellulosum (strain So ce56) (Polyangium cellulosum (strain So ce56))

Class: Protein modification

Sub-pathway: protein N(6)-(lipoyl)lysine from octanoyl-[acyl-carrier-protein]
Step 2 of 2: Lipoyl synthase, gene lipA (sce1573), UniProt A9FD62, EC 2.8.1.8
  [[Fe-S] cluster scaffold protein carrying a second [4Fe-4S](2+) cluster] + N(6)-octanoyl-L-lysyl-[protein] + 2 oxidized [2Fe-2S]-[ferredoxin] + 2 S-adenosyl-L-methionine + 4 H(+) = [[Fe-S] cluster scaffold protein] + N(6)-[(R)-dihydrolipoyl]-L-lysyl-[protein] + 4 Fe(3+) + 2 hydrogen sulfide + 2 5'-deoxyadenosine + 2 L-methionine + 2 reduced [2Fe-2S]-[ferredoxin] [RHEA:16585]
  Cofactors: [4Fe-4S] cluster
  Location: Cytoplasm
  Function: Catalyzes the radical-mediated insertion of two sulfur atoms into the C-6 and C-8 positions of the octanoyl moiety bound to the lipoyl domains of lipoate-dependent enzymes, thereby converting the octanoylated domains into lipoylated derivatives.
  Evidence for the pathway: by sequence model
